EC 2.3.1.199: very-long-chain 3-oxoacyl-CoA synthase

Reaction catalysed:
- a very-long-chain acyl-CoA + malonyl-CoA + H(+) = a very-long-chain 3-oxoacyl-CoA + CO2 + CoA
Other names: condensing enzyme; very-long-chain 3-ketoacyl-CoA synthase; very-long-chain beta-ketoacyl-CoA synthase
Comments:
- This is the first component of the elongase, a microsomal protein complex responsible for extending palmitoyl-CoA and stearoyl-CoA (and modified forms thereof) to very-long-chain acyl CoAs.
- Multiple forms exist with differing preferences for the substrate, and thus the specific form expressed determines the local composition of very-long-chain fatty acids.
- For example, the FAE1 form from the plant Arabidopsis thaliana accepts only 16 and 18 carbon substrates, with oleoyl-CoA (18:1) being the preferred substrate, while CER6 from the same plant prefers substrates with chain length of C22 to C32. cf. EC 1.1.1.330, EC 1.3.1.93 and EC 4.2.1.134.
- Formerly EC 2.3.1.119 and EC 2.3.1.n8.
Class: Transferases (EC 2.-.-.-) > Acyltransferases (EC 2.3.-.-) > Transferring groups other than amino-acyl groups (EC 2.3.1.-)
Rhea reactions: a very-long-chain acyl-CoA + malonyl-CoA + H(+) = a very-long-chain 3-oxoacyl-CoA + CO2 + CoA (RHEA:32727)
Pathways recorded on its proteins:
- Lipid metabolism; fatty acid biosynthesis (40)
- Lipid metabolism; polyunsaturated fatty acid biosynthesis (14)

Swiss-Prot proteins (69 in 22 organisms):
- Aedes aegypti (Yellowfever mosquito) (Culex aegypti): AAEL008004 (Q1HRV8)
- Arabidopsis thaliana (Mouse-ear cress): FDH (Q570B4), KCS11 (O48780), KCS12 (Q9SIB2), HIC (Q9ZUZ0), KCS14 (Q9SS39), KCS15 (Q9SUY9), KCS16 (Q9SYZ0), KCS17 (O65677), FAE1 (Q38860), KCS19 (Q9LZ72), KCS1 (Q9MAM3), KCS20 (Q9FG87), KCS21 (Q9FH27), KCS2 (Q5XEP9), KCS3 (Q9LQP8), KCS4 (Q9LN49), KCS5 (Q9C6L5), CUT1 (Q9XF43), KCS7 (Q9C992), KCS8 (Q4V3C9), KCS9 (Q9SIX1)
- Bos taurus (Bovine): ELOVL5 (Q2KJD9), ELOVL7 (A0JNC4)
- Caenorhabditis elegans: elo-3 (P49191), elo-4 (Q03574)
- Danio rerio (Zebrafish) (Brachydanio rerio): elovl6 (Q6PC64)
- Dictyostelium discoideum (Social amoeba): eloA (Q54CJ4), sre1 (Q54TC9), DDB_G0272012 (Q86JM5), DDB_G0274669 (Q555E8)
- Drosophila melanogaster (Fruit fly): eloF (Q9VH58), Baldspot (Q9VV87), Elovl7 (Q9VHX7)
- Drosophila simulans (Fruit fly): GD18654 (B4QVX4)
- Gallus gallus (Chicken): ELOVL6 (Q5ZJR8)
- Homo sapiens (Human): ELOVL1 (Q9BW60), ELOVL2 (Q9NXB9), ELOVL3 (Q9HB03), ELOVL4 (Q9GZR5), ELOVL5 (Q9NYP7), ELOVL6 (Q9H5J4), ELOVL7 (A1L3X0)
- Macaca fascicularis (Crab-eating macaque) (Cynomolgus monkey): ELOVL4 (Q95K73), ELOVL5 (Q4R516)
- Macaca mulatta (Rhesus macaque): ELOVL4 (Q3S8M4)
- Mus musculus (Mouse): Elovl1 (Q9JLJ5), Elovl2 (Q9JLJ4), Elovl3 (O35949), Elovl4 (Q9EQC4), Elovl5 (Q8BHI7), Elovl6 (Q920L5), Elovl7 (Q9D2Y9)
- Oryza sativa subsp. japonica (Rice): KCS20 (Q7XEM4)
- Pongo abelii (Sumatran orangutan) (Pongo pygmaeus abelii): ELOVL5 (Q5RFL5)
- Rattus norvegicus (Rat): Elovl2 (D4A612), Elovl5 (Q920L7), Elovl6 (Q920L6), Elovl7 (D4ADY9)
- Saccharomyces cerevisiae (strain ATCC 204508 / S288c) (Baker's yeast): ELO1 (P39540), ELO2 (P25358), ELO3 (P40319)
- Schizosaccharomyces pombe (strain 972 / ATCC 24843) (Fission yeast): elo2 (Q9UTF7), elo1 (Q7LKX0)
- Tachysurus fulvidraco (Yellow catfish) (Pimelodus fulvidraco): ELOVL5 (A0A0C5PHQ7)
- Trypanosoma cruzi (strain CL Brener): ELO4A (Q4D5J7), ELO4B (Q4DUK4)
- Xenopus laevis (African clawed frog): elovl5 (Q32NI8)
- Xenopus tropicalis (Western clawed frog) (Silurana tropicalis): elovl5 (Q5M8U1)
